One subsystem of Curated model of A. baumannii ATCC 19606 (BioModels MODEL2406250008), a genome-scale metabolic model of Acinetobacter baumannii ATCC 19606 = CIP 70.34 = JCM 6841: 2 reactions and 3 genes.

- H2O + Penicillin <=> Carboxylate + 6-Aminopenicillanate in the cytoplasm. Penicillin amidohydrolase (EC 3.5.1.11), encoded by PROKKA_02779 and PROKKA_02780.
- H2O + Penicillin <=> Penicilloic acid in the cytoplasm. Penicillin hydrolase (EC 3.5.2.6), encoded by PROKKA_02185.

Genes: PROKKA_02779, PROKKA_02780, PROKKA_02185

Subsystem: Penicillin and cephalosporin biosynthesis; rn01110 Biosynthesis of secondary metabolites